ywoA
Bacillus subtilis 168, DBTBS 4.1

Genes
Genes Synonyms Direction Genome position Function COG ID
ywoA bcrC + 3757569..3758150

 

Operon evidence: Northern blotting (0.6 kb transcript)
Reference: Cao M & Helmann JD (2002), Presecan E, et al. (1997), Ohki R, et al. (2003)
Comments: Transcription of ywoA (bcrC) is independent of the BceRS two-component system. (Ohki R, et al. 2003. PMID: 12890034)

Promoters

Binding factor Regulation Location Absolute position Binding seq.(cis-element) Experimental evidence
SigM Promoter -38:+6 3758484..3758527 TTATTTGAAACTTTTCATGAGTAAGATTAGTCTACTAAATATAA Cao M & Helmann JD (2002): HB PE DB RG
Cao M, et al. (2002): AR
Ohki R, et al. (2003): NB RG DB
Thackray PD, et al. (2003): RG
Mascher T, et al. (2003): HB
SigX Promoter -38:+6 3758484..3758527 TTATTTGAAACTTTTCATGAGTAAGATTAGTCTACTAAATATAA Cao M & Helmann JD (2002): ROMA AR DB RG PE HB
Cao M, et al. (2002): AR
Ohki R, et al. (2003): NB RG DB

Terminator

Terminator sequence Absolute position Position from stop codon Free energy [kcal/mol] Downstream of
CAAAAGCCGGCGTCTGAAATCAAGACAGCCGGCTTTAATATTTCTCAT
     >>>>>>>>>>       <<<<<<<<<<<
3759140..3759167
990..1017
-19.3
ywoA
